One subsystem of iCW773R, a genome-scale metabolic model of Corynebacterium glutamicum ATCC 13032: 1 reaction and 1 gene.
The model file names no subsystems; reactions are grouped by the subsystem or pathway that their identifiers have in BiGG, VMH, KEGG or MetaCyc, so a group may be only a fragment of its pathway.

- D-Glucose 6-phosphate => 1D-myo-Inositol 3-phosphate in the cytosol. myo-inositol 1-phosphate synthase (EC 5.5.1.4), encoded by CGL_RS14930 [Cgl2996].

Subsystem: Inositol phosphate metabolism